9'-HOABA (cpd24846) in ModelSEED biochemistry

formula C15H19O5, charge -1, mass 282.0; SMILES CC1=CC(=O)C[C@@](C)(CO)[C@@]1(O)/C=C/C(C)=C\C(=O)[O-]; InChIKey AVFORCKFTWHFAR-QOMXHDIWSA-M

Synonyms: 9'-hydroxyabscisate; 9'-hydroxyavscesic acid

MetaCyc CPD-7728

Formed in:
- O2 + (-)-ABA + Reduced flavin <=> H2O + H+ + Flavin + 9'-HOABA (rxn42834)
Consumed in:
- 9'-HOABA => neoPA (rxn45076)